Regulon: GalR regulon
Species: Lactobacillus sakei subsp. sakei 23K
Database: RegPrecise 3
Biological process: Galactosides utilization; Galactose utilization
Effector: Galactose
Regulator family: LacI
Regulator locus tag: LSA0763
Regulog: GalR - Lactobacillaceae
Regulator type: Transcription factor
Regulation mode: repressor
Size: 7 genes in 3 operons
Method: comparative genomics reconstruction; positions are relative to the first gene's start codon

Regulated operons:
- galR. Site: AAACATTTACTAAAAAATC at -101 (score 5.4). Genes: galR (LSA0763): Galactose utilization transcriptional regulator GalR, LacI family.
- LVIS_1906-lacS. Site: AAAAGTTTAGTAAAATGAA at -111 (score 5.5). Genes: LVIS_1906 (LSA0184): Conserved hypothetical protein; lacS (LSA0185): Lactose and galactose permease, GPH translocator family.
- galK-galE-galT-galM. Site: AAATGTTTAGTAAAATGAA at -45 (score 5.5). Genes: galK (LSA0764): Galactokinase (EC 2.7.1.6); galE (LSA0765): UDP-glucose 4-epimerase (EC 5.1.3.2); galT (LSA0766): Galactose-1-phosphate uridylyltransferase (EC 2.7.7.10); galM (LSA0767): Aldose 1-epimerase (EC 5.1.3.3).
